Curated chemical-gene interactions, Comparative Toxicogenomics Database
Organism: Didelphidae

The compound results in increased activity of protein:
- PRKACA (PMID 19167456)

Interactions in context:
- 15-deoxyprostaglandin J2 inhibits the reaction [the compound results in increased activity of PRKACA protein] (PMID 19167456)

Compound: Colforsin (MeSH D005576)
